Type: synthetic organic, approved drug

Targets:
- DP1 receptor [PTGDR] (agonist, full agonist; pKi 6.0-6.6; human; PMID 9579725, 10634944, 22480736)
- EP1 receptor [Ptger1] (agonist, full agonist; pKi 7.7; mouse; PMID 9313928)
- EP1 receptor [PTGER1] (agonist, full agonist; pKi 5.6-8.0; human; PMID 10634944, 11999132)
- EP1 receptor [Ptger1] (agonist, partial agonist; pKi 7.9; rat; PMID 9537820)
- EP2 receptor [Ptger2] (agonist, full agonist; pKi 5.9; rat; PMID 9537820)
- EP2 receptor [Ptger2] (agonist, full agonist; pKi 5.8; mouse; PMID 9313928)
- EP2 receptor [PTGER2] (agonist, full agonist; pKi 5.7; human; PMID 10634944)
- EP3 receptor [PTGER3] (agonist, full agonist; pKi 6.7; human; EP3-I isoform; PMID 22480736)
- EP3 receptor [PTGER3] (agonist, full agonist; pKi 7.2; human; EP3-III isoform; PMID 10634944)
- EP3 receptor [Ptger3] (agonist, full agonist; pKi 7.3; rat; EP3α isoform; PMID 9537820)
- EP3 receptor [Ptger3] (agonist, full agonist; pEC50 9.2; rat; EP3α isoform; PMID 9537820)
- EP3 receptor [Ptger3] (agonist, full agonist; pKi 7.7; mouse; PMID 9313928)
- EP4 receptor [Ptger4] (agonist, full agonist; pKi 5.6; mouse; PMID 9313928)
- EP4 receptor [PTGER4] (agonist, full agonist; pKi 4.6-6.7; human; PMID 10634944, 10952683, 22480736)
- EP4 receptor [PTGER4] (agonist, full agonist; pEC50 6.4; human; PMID 22480736)
- FP receptor [PTGFR] (agonist, full agonist; pKi 6.2; human; PMID 10634944)
- IP receptor [PTGIR] (agonist, full agonist; pKi 7.5-8.0; human; PMID 16604093, 10634944)
- IP receptor [Ptgir] (agonist, full agonist; pKi 8.0; mouse; PMID 9313928)
- TP receptor [TBXA2R] (agonist, full agonist; pKi 5.2; human; PMID 10634944)

Ligand: iloprost